Bisphenol A
KEGG compound C13624
Also called: 2,2-Bis(4-Hydroxyphenyl)propane

[Properties]
Formula: C15H16O2
Exact mass: 228.1150
Mol weight: 228.29

[Reactions]
Monobromobisphenol A <=> Bisphenol A + Hydrobromic acid (R06879, EC 1.97.1.-)
2 Bisphenol A <=> 4-Methyl-2,4-bis-(p-hydroxyphenyl)pent-1-ene (R06880)
Bisphenol A <=> 5-Hydroxybisphenol A (R06881)
Bisphenol A + NADH + H+ + Oxygen <=> 1,2-Bis(4-hydroxyphenyl)-2-propanol + NAD+ + H2O (R06883, EC 1.14.-.-)
Bisphenol A + NADH + H+ + Oxygen <=> 2,2-Bis(4-hydroxyphenyl)-1-propanol + NAD+ + H2O (R06884, EC 1.14.13.-)

[Pathways]
Bisphenol degradation (map00363)
Metabolic pathways (map01100)
Microbial metabolism in diverse environments (map01120)
Chemical carcinogenesis - receptor activation (map05207)

[Networks]
ERK signaling (cancer) (nt06210)

[Classification]
Endocrine disrupting compounds > Plasticizers and plastics > Bisphenols

[Cross-references]
CAS: 80-05-7
PubChem: 586242
PDB-CCD: 2OH[PDBj]
NIKKAJI: J3.531I
